Organism: Homo sapiens
Source: miRTarBase
Content: experimentally tested microRNA to target interactions; genes are those of the organism named

Repressed targets with strong evidence (10):
- BGLAP (bone gamma-carboxyglutamate protein): Microarray, qRT-PCR, Western blot; PMID 26078267
- BIK (BCL2 interacting killer): Luciferase reporter assay, Microarray, qRT-PCR, Western blot; PMID 27702798
- FRZB (frizzled related protein): Microarray, qRT-PCR, Western blot; PMID 26078267
- ITGA9 (integrin subunit alpha 9): qRT-PCR, Western blot; PMID 26596831
- MAP2K7 (mitogen-activated protein kinase kinase 7): Immunohistochemistry, Luciferase reporter assay, qRT-PCR, Western blot; PMID 27226726
- MTFP1 (mitochondrial fission process 1): Luciferase reporter assay, Microarray, qRT-PCR, Western blot; PMID 27702798
- S1PR1 (sphingosine-1-phosphate receptor 1): Luciferase reporter assay, Western blot, qRT-PCR (site UUAUUGGAUUUUUCUAACCCGU); PMID 25251470
- SGPL1 (sphingosine-1-phosphate lyase 1): ELISA, Immunohistochemistry, Luciferase reporter assay, qRT-PCR, Western blot (site GUUCCAUUCCCCAUCUCAGGGA, GUUCCAUUCCCCAUCUGCGGGA); PMID 27935985
- TACSTD2 (tumor associated calcium signal transducer 2): Luciferase reporter assay (site UUAAUAGAUCCUGGCCUCAGGGU, UUAAUAGAUCCUGGCGGTTCACU); PMID 23416980
- TP53 (tumor protein p53): Luciferase reporter assay; PMID 27592685

Weak evidence from HITS-CLIP, PMID 19536157 (1):
- ART4 (ADP-ribosyltransferase 4 (inactive) (Dombrock blood group))

Weak evidence from HITS-CLIP, PMID 23313552 (1):
IGF1R

Weak evidence from HITS-CLIP, PMID 23824327 (5):
BMPR2 CDNF COX20 WDR12 ZNF682

Weak evidence from HITS-CLIP, PMID 27418678 (1):
- CKAP4 (cytoskeleton associated protein 4)

Weak evidence from PAR-CLIP, PMID 22012620 (1):
- SOD2 (superoxide dismutase 2)

Weak evidence from PAR-CLIP, PMID 23446348 (1):
PRNP

Weak evidence from PAR-CLIP, PMID 23592263 (1):
NR3C1

Weak evidence from PAR-CLIP, PMID 26701625 (1):
SGMS1

microRNA: hsa-miR-125b-1-3p
